Source: MetaCyc pathway diagram

Processes:
1. propan-2-ol + NADP+ => acetone + H+ + NADPH
   catalysed by: Adh; alcohol dehydrogenase 2
2. H+ + acetoacetate => CO2 + acetone
   catalysed by: Adc (inhibited by p-chloromercuriphenylsulfonate, acetylacetone, 5-nitrosalicylaldehyde, hydrogen cyanide, benzoylacetone, 2,4-dinitrophenyl propanoate, dodecyl sulfate, acetylpyruvate, 2-oxopropane sulfonate, acetonylphosphonate, borohydride); acetoacetate decarboxylase
3. O2 + acetone + a reduced [NADPH-hemoprotein reductase] => acetol + H2O + an oxidized [NADPH-hemoprotein reductase]
   catalysed by: cytochrome P450 2E1 (needs or is activated by acetone); P450-J [endoplasmic reticulum membrane]
4. a reduced [NADPH-hemoprotein reductase] + acetol + O2 => 1,1-dihydroxypropan-2-one + H2O + an oxidized [NADPH-hemoprotein reductase]
   catalysed by: P450-J [endoplasmic reticulum membrane]; cytochrome P450 2E1
5. 1,1-dihydroxypropan-2-one => H2O + methylglyoxal

This is the pathway acetone degradation I (to methylglyoxal)

Identifier: PWY-5451
